The Colicin V Production (CvpA) Family (TC 9.B.160)

Transporter Classification Database family. Class 9: Incompletely Characterized Transport Systems; subclass 9.B: Putative transport proteins.

The Colicin V Production (CvpA) Family Members of the CvpA family are not well characterized. They consist of proteins of variable sizes: 150 - 170; 200 - 240; and ~400 aas with 4 or 5 TMSs. The large protein of 396 aas and an N-terminal domain of 4 TMSs (TC# 9.B.160.1.10) has this hydrophobic domain followed by a hydrophilic protease domain. Members of this family, having the 4 or 5 TMS hydrophobic domain, occur in a wide range of bacteria.